Organism: Bos taurus
Type: enzyme
EC: 4.2.-.-
General function: Coenzyme transport and metabolism
Specific function: Interferon-inducible iron-sulfur (4FE-4S) cluster-binding antiviral protein which plays a major role in the cell antiviral state induced by type I and type II interferon. Can inhibit a wide range of viruses, including west Nile virus (WNV), dengue virus, sindbis virus, influenza A virus, sendai virus and vesicular stomatitis virus (VSV). Displays antiviral activity against influenza A virus by inhibiting the budding of the virus from the plasma membrane by disturbing the lipid rafts. This is accomplished, at least in part, through binding and inhibition of the enzyme farnesyl diphosphate synthase (FPPS), which is essential for the biosynthesis of isoprenoid-derived lipids. Promotes TLR7 and TLR9-dependent production of IFN-beta production in plasmacytoid dendritic cells (pDCs) by facilitating Lys-63'-linked ubiquitination of IRAK1. Plays a role in CD4+ T-cell activation and differentiation. Facilitates T-cell receptor (TCR)-mediated GATA3 activation and optimal T-helper 2 (Th2) cytokine production by modulating NFKB1 and JUNB activities. Can inhibit secretion of soluble proteins (By similarity).

Associated metabolites:
S-Adenosylmethionine

Protein: Radical S-adenosyl methionine domain-containing protein 2 (gene RSAD2, UniProt Q2HJF9, BMDBP01582)